Pathway figure: The biology of the estrogen receptor and a schematic representation of the key mechanisms of endocrine resistance
Paper: Overcoming endocrine resistance in metastatic breast cancer: Current evidence and future directions. Andrea Milani, et al. World J Clin Oncol. 2014 Dec 10;5(5):990-1001. PMC4259959, Figure 1

Caption: The biology of the estrogen receptor and a schematic representation of the key mechanisms of endocrine resistance. A: Estrogen induces gene regulation via the “classical” pathway. Estrogen passively diffuses through cell membranes and binds to the estrogen receptor (ER), inducing receptor dimerization. This complex recruits co-activators (CoA) and binds regions of DNA known as estrogen response elements (EREs), promoting transcription. Aromatase inhibitors (AIs) negatively regulate ER activity by reducing circulating estrogen levels; B: The ER can also cooperate with other transcription factors (TFs) and regulate the transcription of genes not harbouring EREs via the “non-classical” pathway; C: ER strictly interacts with receptor tyrosine kinases (RTKs) via their downstream effectors. ER can, in fact, be directly phosphorylated and activated, the final result being gene expression and a cascade of second intracellular effectors (the non-nuclear activity of ER); D: This strict and bi-directional crosstalk between ER and RTKs and downstream effectors is responsible for endocrine resistance; E: In breast cancer cells, SERMs [such as tamoxifen (Tam)] bind ER and induce the recruitment of co-repressors (CoR) that negatively regulate the activity of ER. Mutated forms of ER are able to enhance gene expression in spite of the presence of Tam.
